MNXR164930: reaction in the MetaNetX namespace

Reaction: H(+) (MNXM1) + NADPH (MNXM738702) + tomatid-4-en-3-one (MNXM819448) = NADP(+) (MNXM5) + dehydrotomatidine (MNXM819449)
Mass and charge balanced.
Compounds:
- H(+) (MNXM1; mnx:PROTON), H, charge 1, SMILES [H+]
- NADPH (MNXM738702; chebi:57783), C21H26N7O17P3, charge -4, SMILES NC(=O)C1=CN([C@@H]2O[C@H](COP(=O)([O-])OP(=O)([O-])OC[C@H]3O[C@@H](N4C=NC5=C4N=CN=C5N)[C@H](OP(=O)([O-])[O-])[C@@H]3O)[C@@H](O)[C@H]2O)C=CC1
- tomatid-4-en-3-one (MNXM819448; metacycM:CPD-22266), C27H41NO2, charge 0, SMILES C[C@H]1CC[C@]2(NC1)O[C@H]1C[C@H]3[C@@H]4CCC5=CC(=O)CC[C@]5(C)[C@H]4CC[C@]3(C)[C@H]1[C@@H]2C
- NADP(+) (MNXM5; chebi:58349), C21H25N7O17P3, charge -3, SMILES NC(=O)C1=CC=C[N+]([C@@H]2O[C@H](COP(=O)([O-])OP(=O)([O-])OC[C@H]3O[C@@H](N4C=NC5=C4N=CN=C5N)[C@H](OP(=O)([O-])[O-])[C@@H]3O)[C@@H](O)[C@H]2O)=C1
- dehydrotomatidine (MNXM819449; metacycM:CPD-22267), C27H43NO2, charge 0, SMILES C[C@H]1CC[C@]2(NC1)O[C@H]1C[C@H]3[C@@H]4CC=C5C[C@@H](O)CC[C@]5(C)[C@H]4CC[C@]3(C)[C@H]1[C@@H]2C

The same reaction in each source database:
- MetaCyc RXN-20584: dehydrotomatidine + NADP+ => tomatid-4-en-3-one + NADPH + H+
